Regulated operon: mcpC
Species: Bacillus subtilis 168
Database: DBTBS 4.1

Genes
Genes Synonyms Direction Genome position Function COG ID
mcpC prg71 + 1463628..1465595 COG0840NT

Operon evidence: Genome analysis
Reference: Muller J, et al. (1997)

Promoters

Binding factor Regulation Location Absolute position Binding seq.(cis-element) Experimental evidence
SigD Promoter -43:+9 1463571..1463622 TTTGATTATTCATTTTTCAAACGAAAGGGCCGATATAGAAATTAGGAGGGGA Muller J, et al. (1997): PE DB RG

Terminator

Terminator sequence Absolute position Position from stop codon Free energy [kcal/mol] Downstream of
TTACATCCCCAAACATCATTTGTTTTGGGGATTTTTTATTTTATAA
     >>>>>>>>>>     <<<<<<<<<<<
1465606..1465631
11..36
-18.4
mcpC
